# Paliperidone
KEGG compound C21516
Also called: 9-Hydroxyrisperidone

[Properties]
- Formula: C23H27FN4O3
- Exact mass: 426.2067
- Mol weight: 426.4839

[Classification]
- Prodrugs [br08324.html]

[Comment]
- Same as: D05339

[Cross-references]
- PubChem: 336445154
